Porphyrin Metabolism in Mycobacterium tuberculosis H37Rv
Subsystem of OptFlux repository model iNJ661m, a genome-scale metabolic model of Mycobacterium tuberculosis H37Rv. It holds 26 reactions and 22 genes.

1. adenosylcobyric acid synthase glutamine hydrolysing, EC 6.3.5.10
   Adenosyl-cobyrinate-diamide + 4 ATP + 4 L-Glutamine + 4 H2O -> adenosyl-cobyric-acid + 4 ADP + 4 L-Glutamate + 4 H + 4 Phosphate  (cytoplasm)
   Genes: cobB [Rv2848c] or (cobQ1 [Rv0255c] and cobQ2 [Rv3713])

2. adenosylcobinamide phosphate synthase, EC 6.3.1.10
   adenosyl-cobyric-acid + D-1-Aminopropan-2-ol-O-phosphate + ATP -> Adenosyl-cobinamide-phosphate + ADP + H + Phosphate  (cytoplasm)
   Genes: cobU [Rv0254c] or cobD [Rv2236c]

3. Adenosylcobalamin 5 phosphate synthase, EC 2.7.8.26
   Adenosine-GDP-cobinamide + N1-alpha-D-ribosyl-5-6-dimethylbenzimidazole -> Adenosylcobalamin + GMP + H  (cytoplasm)
   Genes: cobS [Rv2208]

4. cob I alamin adenosyltransferase, EC 2.5.1.17
   ATP + Cob-I-alamin + H <-> Adenosylcobalamin + Inorganic-triphosphate  (cytoplasm)
   Genes: cobO [Rv2849c]

5. Cobinamide adenyltransferase, EC 2.5.1.17
   ATP + Cobinamide + H <-> Adenosyl-cobinamide + Inorganic-triphosphate  (cytoplasm)
   Genes: cobO [Rv2849c]

6. Adenosyl cobinamide kinase, EC 2.7.1.156
   Adenosyl-cobinamide + ATP -> Adenosyl-cobinamide-phosphate + ADP + H  (cytoplasm)
   Genes: cobU [Rv0254c]

7. cobaltochelatase, EC 6.6.1.2
   ATP + Co2 + H2O + Hydrogenobyrinate-a-c-diamide -> ADP + Cob-II-yrinate-a-c-diamide + 2 H + Phosphate  (cytoplasm)
   Genes: cobN [Rv2062c]

8. precorrin 2 C20 methyltransferase, EC 2.1.1.151
   S-Adenosyl-L-methionine + cobalt-precorrin-2 -> S-Adenosyl-L-homocysteine + cobalt-precorrin-3 + H  (cytoplasm)
   Genes: cobIJ [Rv2066]

9. precorrin 3B C17 methyltransferase, EC 2.1.1.131
   S-Adenosyl-L-methionine + cobalt-precorrin-3 -> S-Adenosyl-L-homocysteine + cobalt-precorrin-4  (cytoplasm)
   Genes: cobIJ [Rv2066]

10. precorrin 4 C11 methyltransferase, EC 2.1.1.133
   S-Adenosyl-L-methionine + cobalt-precorrin-4 -> S-Adenosyl-L-homocysteine + cobalt-precorrin-5 + H  (cytoplasm)
   Genes: cobM [Rv2071c]

11. precorrin 6A reductase, EC 1.3.1.54
   cobalt-precorrin-6 + H + Nicotinamide-adenine-dinucleotide-phosphate-reduced -> cobalt-dihydro-precorrin-6 + Nicotinamide-adenine-dinucleotide-phosphate  (cytoplasm)
   Genes: cobK [Rv2070c]

12. precorrin 6Y C5 15 methyltransferase decarboxylating, EC 2.1.1.132
   2 S-Adenosyl-L-methionine + cobalt-dihydro-precorrin-6 -> 2 S-Adenosyl-L-homocysteine + CO2 + cobalt-precorrin-8 + H  (cytoplasm)
   Genes: cobL [Rv2072c]

13. precorrin 8X methylmutase, EC 5.4.99.60
   cobalt-precorrin-8 <-> Cobyrinate  (cytoplasm)
   Genes: cobH [Rv2065]

14. glutamate 1 semialdehyde aminotransferase
   L-Glutamate-1-semialdehyde -> 5-Amino-4-oxopentanoate  (cytoplasm)
   Genes: hemL [Rv0524]

15. porphobilinogen synthase, EC 4.2.1.24
   2 5-Amino-4-oxopentanoate -> 2 H2O + H + Porphobilinogen  (cytoplasm)
   Genes: hemB [Rv0512]

16. hydroxymethylbilane synthase, EC 2.5.1.61, 4.3.1.8
   H2O + 4 Porphobilinogen -> Hydroxymethylbilane + 4 Ammonium  (cytoplasm)
   Genes: hemC [Rv0510]

17. uroporphyrinogen III synthase, EC 4.2.1.75
   Hydroxymethylbilane -> H2O + Uroporphyrinogen-III  (cytoplasm)
   Genes: hemD [Rv0511]

18. uroporphyrinogen methyltransferase, EC 2.1.1.107
   2 S-Adenosyl-L-methionine + Uroporphyrinogen-III -> 2 S-Adenosyl-L-homocysteine + dihydrosirohydrochlorin + H  (cytoplasm)
   Genes: cysG [Rv2847c]

19. uroporphyrinogen decarboxylase uroporphyrinogen III, EC 4.1.1.37
   4 H + Uroporphyrinogen-III -> 4 CO2 + Coproporphyrinogen-III  (cytoplasm)
   Genes: hemE [Rv2678c]

20. coproporphyrinogen oxidase O2 required, EC 1.3.3.3
   Coproporphyrinogen-III + 2 H + O2 -> 2 CO2 + 2 H2O + Protoporphyrinogen-IX  (cytoplasm)
   Genes: hemN [Rv2388c]

21. protoporphyrinogen oxidase aerobic, EC 1.3.3.4
   1.5 O2 + Protoporphyrinogen-IX -> 3 H2O + Protoporphyrin  (cytoplasm)
   Genes: hemY [Rv2677c]

22. Ferrochelatase, EC 4.99.1.1
   Fe2 + Protoporphyrin -> 2 H + Protoheme  (cytoplasm)
   Genes: hemZ [Rv1485]

23. Ferrochelatase
   Iron-II-mycobactin-T + Protoporphyrin -> 2 H + mycobactin-T + Protoheme  (cytoplasm)

24. sirohydrochlorin ferrochetalase, EC 4.99.1.4
   Fe2 + sirohydrochlorin -> 3 H + Siroheme  (cytoplasm)
   Genes: cysG [Rv2847c]

25. sirohydrochlorin ferrochetalase mycobactin
   Iron-II-mycobactin-T + sirohydrochlorin -> 3 H + mycobactin-T + Siroheme  (cytoplasm)

26. uroporphyrinogen decarboxylase uroporphyrinogen I, EC 4.1.1.37
   4 H + Uroporphyrinogen-I -> 4 CO2 + Coproporphyrinogen-I  (cytoplasm)
   Genes: hemE [Rv2678c]

Genes: cobU, cobD, cobB, cobQ1, cobQ2, cobS, cobO, cobN, cobIJ, cobM, cobL, cobK, cobH, hemN, hemZ, hemL, hemC, hemB, hemY, cysG, hemD, hemE